Adh7 (MGI:MGI:87926)
GO-CAM causal activity model. Organism: Mus musculus.

Annotated activities:
- Adh7 has alcohol dehydrogenase (NAD+) activity; occurs in stomach [direct assay: PMID 518534]
- Adh7 has alcohol dehydrogenase (NAD+) activity [author statement supported by traceable reference: PMID 12027900]
- Adh7 has all-trans-retinol dehydrogenase (NAD+) activity; occurs in epidermis [direct assay: PMID 3663136]
- Adh7 acts causally upstream of or within ethanol catabolic process [mutant phenotype: PMID 10358022]
- Adh7 acts causally upstream of or within retinoic acid metabolic process [mutant phenotype: PMID 10402668]
- Adh7 acts causally upstream of or within retinol metabolic process [mutant phenotype: PMID 10358022]
- Adh7 has oxidoreductase activity [author statement supported by traceable reference: PMID 12027900]
Other statements:
- Adh7 (located in intracellular anatomical structure (part of spermatid; part of epidermis)) [direct assay: PMID 9002638]
- Adh7 (located in intracellular anatomical structure (part of testis; part of spermatid)) [direct assay: PMID 9002638]
- alcohol dehydrogenase (NAD+) activity